Organism: Homo sapiens

## Function
May be involved in the regulation of spermatogenesis. Stimulates CREM transcriptional activity in a phosphorylation-independent manner.

Enzyme or complex: ACT homodimer complex (Four and a half LIM domains protein 5, FHL5, UniProt Q5TD97)